One subsystem of Bordbar2011_TissueSpecific-Adipocyte_MetabolicNetwork (BioModels MODEL1111070000), a genome-scale metabolic model of Homo sapiens: 4 reactions and 12 genes.

- CDPcholine + 0.001 ceramide, adipocyte => CMP + 0.001 Sphingomyeline, adipocyte in the cytoplasm. Ceramide cholinephosphotransferase, adipocyte, no gene assigned.
- H+ + Palmitoyl-CoA (n-C16:0CoA) + L-Serine => 3-Dehydrosphinganine + CO2 + Coenzyme A in the cytoplasm. serine C-palmitoyltransferase (EC 2.3.1.50), encoded by (NM_004863.2 and NM_006415.2) or (NM_004863.2 and NM_178324.1).
- 3-Dehydrosphinganine + H+ + Nicotinamide adenine dinucleotide phosphate - reduced => Nicotinamide adenine dinucleotide phosphate + Sphinganine in the cytoplasm. 3-Dehydrosphinganine reductase (EC 1.1.1.102), encoded by NM_002035.1.
- 0.001 average fatty-acyl CoA, human adipocyte + Sphinganine => Coenzyme A + 0.001 dihydroceramide, adipoctye + H+ in the cytoplasm. Ceramide synthase, adipocyte, encoded by NM_203463.1 or NM_021267.2 or NM_181746.1 or NM_024552.1 or NM_198207.1 or NM_147190.1 or NM_178842.2 or NM_022075.2.

Genes: NM_002035.1, NM_203463.1, NM_021267.2, NM_181746.1, NM_024552.1, NM_198207.1, NM_147190.1, NM_178842.2, NM_022075.2, NM_004863.2, NM_006415.2, NM_178324.1

Subsystem: Sphingolipid Metabolism